Automatic matches of the figure's words to Homo sapiens gene names (unchecked): TMPRSS2, ACE2, DPP4, FURIN, PPIA

Caption: Virus-based and host-based targets against the coronavirus replication cycle. Coronaviruses, including severe acute respiratory syndrome coronavirus 2 (SARS-CoV-2) gain the entry into the host cell via the endosomal pathway and/or the cell surface non-endosomal pathway. Viral translation, replication, assembling and exocytosis then occur using key proteins, which could be potential therapeutic targets against SARS-CoV-2. Abbreviations: 3CLpro, 3-chymotrypsin-like cysteine protease; ACE2, angiotensin-converting enzyme 2; AP, accessory protein; DPP4, dipeptidyl peptidase 4; E, envelope; ER, endoplasmic reticulum; Hel, helicase; M, membrane; N, nucleocapsid; ORF, open reading frame; PLpro, protease papain-like protease; RdRp, RNA-dependent RNA polymerase; S, spike; TMPRSS2, transmembrane serine proteases 2.
Paper: Current and future therapeutical approaches for COVID-19. Yongtao Duan, et al. Drug Discov Today. 2020 Aug;25(8):1545-1552. PMC7305909, Figure 1
Pathway figure: Virus-based and host-based targets against the coronavirus replication cycle
